Organism: Paracoccus denitrificans (strain Pd 1222)

Member: tRNA (guanine-N(7)-)-methyltransferase, gene trmB (Pden_2227), UniProt A1B475, EC 2.1.1.33
  guanosine(46) in tRNA + S-adenosyl-L-methionine = N(7)-methylguanosine(46) in tRNA + S-adenosyl-L-homocysteine [RHEA:42708]
  Function: Catalyzes the formation of N(7)-methylguanine at position 46 (m7G46) in tRNA.
  Evidence for the pathway: by sequence model

Pathway: N(7)-methylguanine-tRNA biosynthesis (trna modification) in Paracoccus denitrificans (strain Pd 1222).
